Pathway figure: Independent of its source (endogenous/exogenous), 17Beta-estradiol protects the hippocampus against cerebral ischemia via activation of CREB pathway
Paper: PRETREATMENT WITH A SINGLE ESTRADIOL-17β BOLUS ACTIVATES CYCLIC-AMP RESPONSE ELEMENT BINDING PROTEIN AND PROTECTS CA1 NEURONS AGAINST GLOBAL CEREBRAL ISCHEMIA. A. P. Raval, et al. Neuroscience. ;160(2):307-318. PMC2711690, Fig. 10
Text mining of the figure suggests these Homo sapiens genes: BCL2, NRAS, PRKD3, HRAS, CREB1, KRAS, CAMK2B, ATF2, CREB3, PRKCE, PRKCZ, CREM, PRKCA, CREB3L1, CREB3L3, PRKCQ, CREB3L2, MAP2K2, MAP2K1, CREB3L4, PRKCB, CREB5, PRKCI, ATF1, PRKCG, PRKCH, PRKCD

Caption: Independent of its source (endogenous/exogenous), 17β-estradiol protects the hippocampus against cerebral ischemia via activation of CREB pathway. Simplified scheme depicting the basic hypothesis proposed in the present study. The outer circle represents different phases of the rat estrous cycle. The rising levels of estradiol observed during the transition from diestrus to proestrus or after bolus injection to OvX female rats, induce phosphorylation of MAPK and CaMKII in hippocampal neurons. This phosphorylation of MAPK and CaMKII could be mediated via estrogen receptor activation and/or calcium influx through L-type calcium channels (; ). Activated MAPK and CaMKII induced phosphorylation of CREB. This estradiol-mediated CREB signaling pathway in hippocampus induced ischemic tolerance for the duration of that particular cycle or 72 h after a bolus of 17β-estradiol replacement to OvX rats. This estradiol-mediated neuroprotection was lost at the diestrus stage.
